AP5 adaptor complex
Homo sapiens, CORUM

Adaptor protein (AP) complexes (AP1-5) facilitate the trafficking of cargo from one membrane compartment of the cell to another by recruiting other proteins to particular types of vesicles. All of the AP complexes are involved in post-Golgi trafficking pathways. AP-5 is an evolutionarily ancient complex, which is involved in endosomal sorting.

Synonyms: AP-5 adaptor complex
Functions: lysosome; endosome; Golgi apparatus; protein targeting; intracellular protein transport; protein transport; transport vesicle; AP-5 adaptor complex
Disease: Mutations in AP5Z1,a gene playing a role in intracellular membrane trafficking, have been reported to be associated with spastic paraplegia type 48 (SPG48) (PMID:25333062).
Cell line: HeLa cells
Purification: coimmunoprecipitation
Reference: PMID 22022230

Subunits (4):
- AP5S1 (adaptor related protein complex 5 subunit sigma 1): AP-5 complex subunit sigma-1
- AP5Z1 (adaptor related protein complex 5 subunit zeta 1): AP-5 complex subunit zeta-1
- AP5M1 (adaptor related protein complex 5 subunit mu 1): AP-5 complex subunit mu-1
- AP5B1 (adaptor related protein complex 5 subunit beta 1): AP-5 complex subunit beta-1
